multiple organisms: enzymatic reactions outside pathways, EC 3.11

Source: MetaCyc

Reactions:
- 3-phosphonopyruvate + H2O <=> H+ + pyruvate + phosphate (EC 3.11.1.3; 3.11.1.3-RXN)
   enzyme: 3-phosphonopyruvate hydrolase [Variovorax sp. Pal2], encoded by pphA (Q84G06); activated by Mg2+, Ni2+, Co2+; inhibited by Cu2+, EDTA, (hydroxymethyl)phosphonate, phosphonoformate, 3-sulfopyruvate (competitive), oxalate (competitive), phosphoenolpyruvate (competitive), Mn2+, 3-phosphonopropanoate
